EC 4.2.1.17: enoyl-CoA hydratase (BRENDA) (part 1 of 3)
KEGG pathways: Aminobenzoate degradation; Benzoate degradation; Biosynthesis of secondary metabolites; Butanoate metabolism; Fatty acid degradation; Fatty acid elongation; Geraniol degradation; Glyoxylate and dicarboxylate metabolism; Limonene and pinene degradation; Lysine degradation; Microbial metabolism in diverse environments; Phenylalanine metabolism; Propanoate metabolism; Tryptophan metabolism; Valine, leucine and isoleucine degradation; alpha-Linolenic acid metabolism; beta-Alanine metabolism
MetaCyc pathways: (4Z,7Z,10Z,13Z,16Z)-docosapentaenoate biosynthesis (6-desaturase); (8E,10E)-dodeca-8,10-dienol biosynthesis; 2-methyl-branched fatty acid beta-oxidation; 3-hydroxypropanoate cycle; 3-hydroxypropanoate/4-hydroxybutanate cycle; 3-phenylpropanoate degradation; 4-oxopentanoate degradation; L-glutamate degradation V (via hydroxyglutarate); L-isoleucine degradation I; L-valine degradation I; Spodoptera littoralis pheromone biosynthesis; acetyl-CoA fermentation to butanoate; acrylate degradation I; acrylate degradation II; adipate biosynthesis; adipate degradation; benzoate biosynthesis I (CoA-dependent, beta-oxidative); benzoate biosynthesis III (CoA-dependent, non-beta-oxidative); benzoyl-CoA biosynthesis; benzoyl-CoA degradation I (aerobic); beta-alanine biosynthesis II; cis-geranyl-CoA degradation; crotonate fermentation (to acetate and cyclohexane carboxylate); docosahexaenoate biosynthesis III (6-desaturase, mammals); ethylmalonyl-CoA pathway; fatty acid beta-oxidation I (generic); fatty acid beta-oxidation II (plant peroxisome); fatty acid beta-oxidation IV (unsaturated, even number); fatty acid beta-oxidation VI (mammalian peroxisome); fatty acid beta-oxidation VII (yeast peroxisome); fatty acid salvage; gallate degradation III (anaerobic); glutaryl-CoA degradation; glyoxylate assimilation; methyl ketone biosynthesis (engineered); oleate beta-oxidation; phenylacetate degradation I (aerobic); platensimycin biosynthesis; polyhydroxydecanoate biosynthesis; propanoate fermentation to 2-methylbutanoate; propanoyl-CoA degradation II; pyruvate fermentation to butanoate; pyruvate fermentation to butanol I; pyruvate fermentation to butanol II (engineered); pyruvate fermentation to hexanol (engineered); valproate beta-oxidation
BRENDA pathways: CO2 fixation in Crenarchaeota; adipate degradation; alanine metabolism; butanoate fermentation; lipid metabolism; phenylacetate degradation (aerobic); tryptophan metabolism; valine metabolism

Pawar, S.; Schulz, H. The structure of the multienzyme complex of fatty acid oxidation from Escherichia coli (1981), J. Biol. Chem., 256, 3894-3899.
Organisms: Escherichia coli, Escherichia coli B / ATCC 11303
Substrates and products: crotonyl-CoA + H2O -> ? (the classification is ambiguous because the stereochemistry is not exactly determined) [Escherichia coli, Escherichia coli B / ATCC 11303]
Post-translational modification: lipoprotein (63 nmol of lipid phosphate per mg of protein, phosphatidylethanolamine, phosphatidylglycerol, cardiolipin. Multienzyme complex of fatty acid oxidation: EC4.2.1.17/EC1.1.1.35/EC2.3.1.16/EC5.1.2.3/EC5.3.3.3 contains phospholipid) [Escherichia coli]
Subunits: x * 420000, + x * 78000, two subunits are present in equimolar amounts, multienzyme complex of fatty acid oxidation: EC 4.2.1.17/EC1.1.1.35/EC 2.3.1.16/EC 5.1.2.3/EC 5.3.3.3, SDS-PAGE [Escherichia coli]
Molecular weight: 78000 Da (x * 420000, + x * 78000, two subunits are present in equimolar amounts, multienzyme complex of fatty acid oxidation: EC 4.2.1.17/EC1.1.1.35/EC 2.3.1.16/EC 5.1.2.3/EC 5.3.3.3, SDS-PAGE) [Escherichia coli]; 160000 Da (multienzyme complex of fatty acid oxidation: EC 4.2.1.17/EC 1.1.1.35/EC2.3.1.16/EC 5.1.2.3/EC 5.3.3.3, gel filtration, non-denaturing PAGE) [Escherichia coli]; 420000 Da (x * 420000, + x * 78000, two subunits are present in equimolar amounts, multienzyme complex of fatty acid oxidation: EC 4.2.1.17/EC1.1.1.35/EC 2.3.1.16/EC 5.1.2.3/EC 5.3.3.3, SDS-PAGE) [Escherichia coli]

Yang, S.Y.; Li, J.; He, X.Y.; Cosloy, S.D.; Schulz, H. Evidence that the fadB gene of the fadAB operon of Escherichia coli encodes 3-hydroxyacyl-coenzyme A (CoA) epimerase, DELTA3-cis-DELTA2-trans-enoyl-CoA isomerase, and enoyl-CoA hydratase in addition to 3-hydroxyacyl-CoA dehydrogenase (1988), J. Bacteriol., 170, 2543-2548.
Organisms: Escherichia coli
Protein: LS6749, enoyl-CoA hydratase and L-3-hydroxyacyl-CoA dehydrogenase are located on the same polypeptide, encoded by the fadB gene. The classification is ambiguous because the stereochemistry of the reaction product is not exactly determined

Moskowitz, G.J.; Merrick, J.M. Metabolism of poly-beta-hydroxybutyrate. II. Enzymatic synthesis of D(-)-beta-hydroxybutyryl coenzyme A by an enoyl hydrase from Rhodospirillum rubrum (1969), Biochemistry, 8, 2748-2755.
Organisms: Rhodospirillum rubrum
Natural substrates and products: crotonyl-CoA + H2O <=> (3S)-3-hydroxybutanoyl-CoA (two enoyl coenzyme A hydrases ocur in Rhodospirillum rubrum extracts whose combined activity results in the racemization of (3S)-3-hydroxybutanoyl-CoA to (3R)-3-hydroxybutanoyl-CoA. Both hydrases catalyze the reversible hydration of crotonyl coenzyme A to 3-hydroxybutanoyl coenzyme A. One of the hydrases is specific for the synthesis of the (3S)-isomer (enoyl coenzyme A hydrase (D)) while the other catalyzes the synthesis of the (3R)-isomer (enoyl coenzyme A hydratase (L)))
Substrates and products: crotonyl-CoA + H2O <=> (3S)-3-hydroxybutanoyl-CoA (two enoyl coenzyme A hydrases occur in Rhodospirillum rubrum extracts whose combined activity results in the racemization of (3S)-3-hydroxybutanoyl-CoA to (3R)-3-hydroxybutanoyl-CoA. Both hydrases catalyze the reversible hydration of crotonyl-CoA to 3-hydroxybutanoyl-CoA. One of the hydrases is specific for the synthesis of the (3S)-isomer (enoyl coenzyme A hydrase (D)) while the other catalyzes the synthesis of the (3R)-isomer (enoyl coenzyme A hydratase (L)))
Names used: enoyl coenzyme A hydratase (L)

Fong, J.C.; Schulz, H. Purification and properties of pig heart crotonase and the presence of short chain and long chain enoyl coenzyme A hydratases in pig and guinea pig tissues (1977), J. Biol. Chem., 252, 542-547.
Organisms: Sus scrofa
Protein: The classification is ambiguous because the stereochemistry of the reaction product is not exactly determined
Substrates and products: crotonyl-CoA + H2O -> ? (best substrate. The classification is ambiguous because the stereochemistry is not exactly determined); dec-2-enoyl-CoA + H2O -> ? (32% of the activity with crotonyl-CoA. The classification is ambiguous because the stereochemistry is not exactly determined); dodec-2-enoyl-CoA + H2O -> ? (9.6% of the activity with crotonyl-CoA. The classification is ambiguous because the stereochemistry is not exactly determined); hex-2-enoyl-CoA + H2O -> ? (77% of the activity with crotonyl-CoA. The classification is ambiguous because the stereochemistry is not exactly determined); hexadec-2-enoyl-CoA + H2O -> ? (2.4% of the activity with crotonyl-CoA. The classification is ambiguous because the stereochemistry is not exactly determined); oct-2-enoyl-CoA + H2O -> ? (54% of the activity with crotonyl-CoA. The classification is ambiguous because the stereochemistry is not exactly determined)
Inhibitors (-): acetoacetyl-CoA; iodoacetamide (10 mM, 20 min, 20% inhibition); NEM (10 mM, 19% inhibition. 5 mM, 13% inhibition); p-chloromercuribenzoate (1 mM, complete inhibition. 0.1 mM, 11% inhibition)
Ki: 0.014 mM for acetoacetyl-CoA (pH 8.0, due to the binding of the enolate form of acetoacetyl-CoA the Ki-value should be highly pH-dependent)
KM: 0.013 mM for crotonyl-CoA (pH 9.0); 0.029 mM for hex-2-enoyl-CoA (pH 9.0); 0.029 mM for oct-2-enoyl-CoA (pH 9.0); 0.029 mM for dec-2-enoyl-CoA (pH 9.0); 0.03 mM for dodec-2-enoyl-CoA (pH 9.0); 0.03 mM for hexadec-2-enoyl-CoA (pH 9.0)
Specific activity: 1334 µmol/min/mg
Localisation: mitochondrion
Source tissue: heart
Subunits: hexamer (6 * 27300, SDS-PAGE)
Molecular weight: 27300 Da (6 * 27300, SDS-PAGE); 155000 Da (non-denaturing PAGE)
pH optimum: 8.5
Names used: crotonase (the classification is ambiguous because the stereochemistry of the reaction product is not exactly determined)

Sumegi, B.; Srere, P.A. Binding of the enzymes of fatty acid beta-oxidation and some related enzymes to pig heart inner mitochondrial membrane (1984), J. Biol. Chem., 259, 8748-8752.
Organisms: Sus scrofa
Protein: The classification is ambiguous because the stereochemistry of the reaction product is not exactly determined
Substrates and products: crotonyl-CoA + H2O -> ? (the classification is ambiguous because the stereochemistry is not exactly determined, The binding shows a moderate dependence on ionic strength (2-200 mM) and pH (6.5-8))
Source tissue: heart
Names used: crotonase (the classification is ambiguous because the stereochemistry of the reaction product is not exactly determined)

He, X.Y.; Yang, S.Y.; Schulz, H. Inhibition of enoyl-CoA hydratase by long-chain L-3-hydroxyacyl-CoA and its possible effect on fatty acid oxidation (1992), Arch. Biochem. Biophys., 298, 527-531.
Organisms: Bos taurus
Substrates and products: crotonyl-CoA + H2O -> (3S)-3-hydroxybutanoyl-CoA; trans-2-decenoyl-CoA + H2O -> (3S)-hydroxydecanoyl-CoA (Vmax is 8fold lower than with crotonyl-CoA); trans-2-hexadecenoyl-CoA + H2O -> (3S)-hydroxyhexadecanoyl-CoA (Vmax is 82fold lower than with crotonyl-CoA)
Inhibitors (-): (3S)-hydroxybutanoyl-CoA (competitive); (3S)-hydroxyhexadecanoyl-CoA (competitive, 50% inhibition at 0.00075 mM, 90% inhibition by 0.004 mM); 3-ketohexadecanoyl-CoA (0.008 mM, 40% inhibition)
Ki: 0.00035 mM for (3S)-hydroxyhexadecanoyl-CoA (pH 8, 25°C); 0.037 mM for (3S)-hydroxybutanoyl-CoA (pH 8, 25°C)
KM: 0.009 mM for trans-2-hexadecenoyl-CoA (pH 8, 25°C); 0.022 mM for crotonyl-CoA (pH 8, 25°C)
Source tissue: liver

Waterson, R.M.; Castellino, F.J.; Hass, G.M.; Hill, R.L. Purification and characterization of cortonase from Clostridium acetobutylicum (1972), J. Biol. Chem., 247, 5266-5271.
Organisms: Clostridium acetobutylicum
Protein: The classification is ambiguous because the stereochemistry of the reaction product is not exactly determined
Substrates and products: crotonyl-CoA + H2O -> ? (the classification is ambiguous because the stereochemistry is not exactly determined); hexenoyl-CoA + H2O -> ?
Inhibitors (-): crotonyl-CoA; no inhibition by hexenoyl-CoA
KM: 0.03 mM for crotonyl-CoA (25°C); 0.13 mM for hexenoyl-CoA (25°C)
Specific activity: 6155 µmol/min/mg
Subunits: tetramer (4 * 40000, SDS-PAGE)
Molecular weight: 40000 Da (4 * 40000, SDS-PAGE); 158000 Da (equilibrium sedimentation analysis, gel filtration)
Temperature optimum: 25 °C (assay at)
Names used: crotonase (the classification is ambiguous because the stereochemistry of the reaction product is not exactly determined)

Waterson, R.M.; Hill, R.L. Enoyl coenzyme A hydratase (crotonase). Catalytic properties of crotonase and its possible regulatory role in fatty acid oxidation (1972), J. Biol. Chem., 247, 5258-5265.
Organisms: Bos taurus
Protein: The classification is ambiguous because the stereochemistry of the reaction product is not exactly determined
Substrates and products: (2E)-octenoyl-CoA + H2O -> ? (36% of the activity with crotonyl-CoA. The classification is ambiguous because the stereochemistry is not exactly determined); crotonyl-CoA + H2O -> ? (best substrate. The classification is ambiguous because the stereochemistry is not exactly determined); decenoyl-CoA + H2O -> ? (17% of the activity with crotonyl-CoA. The classification is ambiguous because the stereochemistry is not exactly determined); dodecenoyl-CoA + H2O -> ? (7% of the activity with crotonyl-CoA. The classification is ambiguous because the stereochemistry is not exactly determined); hexadecenoyl-CoA + H2O -> ? (1% of the activity with crotonyl-CoA. The classification is ambiguous because the stereochemistry is not exactly determined); hexenoyl-CoA + H2O -> ? (67% of the activity with crotonyl-CoA. The classification is ambiguous because the stereochemistry is not exactly determined); tetradecenoyl-CoA + H2O -> ? (2% of the activity with crotonyl-CoA. The classification is ambiguous because the stereochemistry is not exactly determined)
Inhibitors (-): acetoacetyl-CoA (enolate form of acetoacetyl-CoA acts as a competitive inhibitor. 6 molecules of inhibitor are bound per molecule of enzyme); decenoyl-CoA; hexadecenoyl-CoA; hexenoyl-CoA; no inhibition: ethyl acetoacetate, acetoacetate
Ki: 0.00024 mM for hexenoyl-CoA (pH 7.5, 25°C); 0.00028 mM for octenoyl-CoA (pH 7.5, 25°C); 0.0003 mM for decenoyl-CoA (pH 7.5, 25°C); 0.0004 mM for dodecenoyl-CoA (pH 7.5, 25°C); 0.00042 mM for tetradecenoyl-CoA (pH 7.5, 25°C); 0.0005 mM for hexadecenoyl-CoA (pH 7.5, 25°C); 0.0016 mM for acetoacetyl-CoA (pH 7.5, 25°C)
kcat: 5667 s-1 for crotonyl-CoA (pH 7.5, 25°C)
Localisation: mitochondrion
Source tissue: liver
Subunits: hexamer
Names used: crotonase (the classification is ambiguous because the stereochemistry is not exactly determined)

Engel, C.K.; Kiema, T.R.; Hiltunen, J.K.; Wierenga, R.K. The crystal structure of enoyl-CoA hydratase complexed with octanoyl-CoA reveals the structural adaptations required for binding of a long chain fatty acid-CoA molecule (1998), J. Mol. Biol., 275, 847-859.
Organisms: Rattus norvegicus
Protein: Echs1 (P14604) (the classification is ambiguous because the stereochemistry is not exactly determined)
Inhibitors (-): octanoyl-CoA
Localisation: mitochondrion
Crystal structure: hanging drop method, structure of the mitochondrial enoyl-CoA hydratase, co-crystallised with the inhibitor octanoyl-CoA, refined at a resolution of 2.4 A
Names used: enoyl-CoA hydratase (the classification is ambiguous because the stereochemistry is not exactly determined)

Alipui, O.D.; Zhang, D.; Schulz, H. Direct hydration of 3-octynoyl-CoA by crotonase: A missing link in Konrad Bloch's enzymatic studies with 3-alkynoyl thioesters (2002), Biochem. Biophys. Res. Commun., 292, 1171-1174.
Organisms: Escherichia coli
Protein: the classification is ambiguous because the stereochemistry is not exactly determined
Substrates and products: 2,3-octadienoyl-CoA + H2O -> 3-ketooctanoyl-CoA (the classification is ambiguous because the stereochemistry is not exactly determined); 2-trans-octenoyl-CoA + H2O -> 3-hydroxyoctanoyl-CoA (the classification is ambiguous because the stereochemistry is not exactly determined); 3-octynoyl-CoA + H2O -> 3-ketooctanoyl-CoA (2,3-octadienoyl-CoA is an intermediate. The classification is ambiguous because the stereochemistry is not exactly determined)
Specific activity: 420 µmol/min/mg (hydration of 3-octynoyl-CoA); 650 µmol/min/mg (hydration of 2,3-octadienoyl-CoA); 973 µmol/min/mg (hydration of 2-trans-octenoyl-CoA)
Names used: crotonase (the classification is ambiguous because the stereochemistry of the reaction product is not exactly determined)

Kiema, T.R.; Taskinen, J.P.; Pirilae, P.L.; Koivuranta, K.T.; Wierenga, R.K.; Hiltunen, J.K. Organization of the multifunctional enzyme type 1: interaction between N- and C-terminal domains is required for the hydratase-1/isomerase activity (2002), Biochem. J., 367, 433-441.
Organisms: Rattus norvegicus
Protein: Echs1 (P14604)
Substrates and products: trans-2-decenoyl-CoA + H2O -> (3S)-hydroxydecanoyl-CoA; trans-2-hexenoyl-CoA + H2O -> (3S)-3-hydroxyhexanoyl-CoA
Localisation: peroxisome
Variants: experiments with engineered perMFE-1 variants demonstrate that the H1/I competence of domain A requires stabilizing interactions with domains D and E. The variant His-perMFE (residues 288-79)DELTA, in which the domain C is deleted, is stable and has hydratase-1 activity
Subunits: perMFE-1 can be divided into ®ve separate domains or parts
Cloning: expression in Pichia pastoris
Purification: recombinant enzyme
Names used: multifunctional enzyme type 1; perMFE-1

Kiema, T.R.; Engel, C.K.; Schmitz, W.; Filppula, S.A.; Wierenga, R.K.; Hiltunen, J.K. Mutagenic and enzymological studies of the hydratase and isomerase activities of 2-enoyl-CoA hydratase-1 (1999), Biochemistry, 38, 2991-2999.
Organisms: Rattus norvegicus
Substrates and products: crotonyl-CoA + H2O -> (3S)-3-hydroxybutanoyl-CoA; the enzyme also catalyzes DELTA3-DELTA2-isomerization of trans-3-hexenoyl-CoA; trans-2-decenoyl-CoA + H2O -> (3S)-hydroxydecanoyl-CoA; trans-2-hexenoyl-CoA + H2O -> (3S)-3-hydroxyhexanoyl-CoA
KM: 0.0025 mM for trans-2-decenoyl-CoA (pH 8.0, 22°C, mutant enzyme E144A/Q162L); 0.0029 mM for trans-2-decenoyl-CoA (pH 8.0, 22°C, mutant enzyme Q162A); 0.003 mM for trans-2-decenoyl-CoA (pH 8.0, 22°C, mutant enzyme E144A); 0.0039 mM for trans-2-decenoyl-CoA (pH 8.0, 22°C, wild-type enzyme); 0.005 mM for trans-2-decenoyl-CoA (pH 8.0, 22°C, mutant enzyme Q162L); 0.0052 mM for trans-2-decenoyl-CoA (pH 8.0, 22°C, mutant enzyme E164A); 0.0063 mM for trans-2-decenoyl-CoA (pH 8.0, 22°C, mutant enzyme Q162M); 0.0143 mM for trans-2-hexenoyl-CoA (pH 8.0, 22°C, mutant enzyme Q162A); 0.0152 mM for trans-2-hexenoyl-CoA (pH 8.0, 22°C, mutant enzyme E144A); 0.021 mM for trans-2-hexenoyl-CoA (pH 8.0, 22°C, mutant enzyme E144A/Q162L); 0.0229 mM for trans-2-hexenoyl-CoA (pH 8.0, 22°C, mutant enzyme Q162M); 0.024 mM for trans-2-hexenoyl-CoA (pH 8.0, 22°C, mutant enzyme E164A); 0.025 mM for trans-2-hexenoyl-CoA (pH 8.0, 22°C, wild-type enzyme); 0.027 mM for trans-2-hexenoyl-CoA (pH 8.0, 22°C, mutant enzyme Q162L); 0.0499 mM for crotonyl-CoA (pH 8.0, 22°C, wild-type enzyme)
kcat: 0.0121 s-1 for trans-2-decenoyl-CoA (pH 8.0, 22°C, mutant enzyme E144A/Q162L); 0.06 s-1 for trans-2-hexenoyl-CoA (pH 8.0, 22°C, mutant enzyme E144A/Q162L); 0.085 s-1 for trans-2-decenoyl-CoA (pH 8.0, 22°C, mutant enzyme E144A); 0.095 s-1 for trans-2-decenoyl-CoA (pH 8.0, 22°C, mutant enzyme E164A); 0.43 s-1 for trans-2-hexenoyl-CoA (pH 8.0, 22°C, mutant enzyme E144A); 0.44 s-1 for trans-2-hexenoyl-CoA (pH 8.0, 22°C, mutant enzyme E164A); 104 s-1 for trans-2-decenoyl-CoA (pH 8.0, 22°C, mutant enzyme Q162A); 164 s-1 for trans-2-decenoyl-CoA (pH 8.0, 22°C, mutant enzyme Q162M); 174 s-1 for trans-2-decenoyl-CoA (pH 8.0, 22°C, mutant enzyme Q162L); 203 s-1 for trans-2-decenoyl-CoA (pH 8.0, 22°C, wild-type enzyme); 561 s-1 for trans-2-hexenoyl-CoA (pH 8.0, 22°C, mutant enzyme Q162L); 601 s-1 for trans-2-hexenoyl-CoA (pH 8.0, 22°C, mutant enzyme Q162M); 607 s-1 for trans-2-hexenoyl-CoA (pH 8.0, 22°C, mutant enzyme Q162A); 745 s-1 for trans-2-hexenoyl-CoA (pH 8.0, 22°C, wild-type enzyme); 2238 s-1 for crotonyl-CoA (pH 8.0, 22°C, wild-type enzyme)
Specific activity: 64 µmol/min/mg (homogenate of cells transformed with the pET3aECH1 expression vector)
Localisation: mitochondrion
Source tissue: liver
Variants: E144A (kcat for trans-2-hexenoyl-CoA is 1733fold lower than wild-type value); E144A/Q162L (kcat for trans-2-hexenoyl-CoA is 12417fold lower than wild-type value. The point mutations E144A and Q162L by themselves apparently do not cause structural rearrangements of the active site helix, but when both residues are changed, the active site geometry changes); E164A (kcat for trans-2-hexenoyl-CoA is 1709fold lower than wild-type value); Q162A (kcat for trans-2-hexenoyl-CoA is nearly identical to wild-type value); Q162L (kcat for trans-2-hexenoyl-CoA is nearly identical to wild-type value); Q162M (kcat for trans-2-hexenoyl-CoA is nearly identical to wild-type value)
pH optimum: 8 (assay at)
Temperature optimum: 22 °C (assay at)
Cloning: expressed in Escherichia coli BL21
Purification: recombinant enzyme
Names used: 2-enoyl-CoA hydratase-1; crotonase; mECH-1

Feng, Y.; Hofstein, H.A.; Zwahlen, J.; Tonge, P.J. Effect of mutagenesis on the stereochemistry of enoyl-CoA hydratase (2002), Biochemistry, 41, 12883-12890.
Organisms: Rattus norvegicus
Protein: recombinant
Substrates and products: 3'-dephosphocrotonyl-CoA + H2O -> ?; crotonyl-CoA + H2O <=> (3S)-3-hydroxybutanoyl-CoA (i.e. (E)-2-butenoyl-CoA. Reaction is catalyzed with a stereospecificity of 1 in 400000. The enzyme catalyzes the rapid interconversion of substrate and the (3S)-3-hydroxybutanoyl-CoA product relative to the rate of (3R)-3-hydroxybutanoyl-CoA formation. Formation of the correct product enantiomer requires an intact oxyanion hole and optimal positioning of the substrate with respect to two catalytic glutamates (E144 and E164) in the active site)
KM: 0.003 mM for crotonyl-CoA (pH 7.4, 25°C, mutant enzyme G141P); 0.015 mM for crotonyl-CoA (pH 7.4, 25°C, wild-type enzyme); 0.025 mM for crotonyl-CoA (pH 7.4, 25°C, mutant enzyme E144Q); 0.032 mM for crotonyl-CoA (pH 7.4, 25°C, mutant enzyme E164D); 0.041 mM for crotonyl-CoA (pH 7.4, 25°C, mutant enzyme E164Q); 0.118 mM for 3'-dephosphocrotonyl-CoA (pH 7.4, 25°C, mutant enzyme E144D); 0.195 mM for crotonyl-CoA (pH 7.4, 25°C, mutant enzyme A98P)
kcat: 0.0011 s-1 for crotonyl-CoA (pH 7.4, 25°C, mutant enzyme G141P); 0.0053 s-1 for crotonyl-CoA (pH 7.4, 25°C, mutant enzyme E164Q); 0.53 s-1 for crotonyl-CoA (pH 7.4, 25°C, mutant enzyme A98P); 0.6 s-1 for crotonyl-CoA (pH 7.4, 25°C, mutant enzyme E144Q); 1.5 s-1 for crotonyl-CoA (pH 7.4, 25°C, mutant enzyme E164D); 26 s-1 for 3'-dephosphocrotonyl-CoA (pH 7.4, 25°C, mutant enzyme E144D); 1790 s-1 for crotonyl-CoA (pH 7.4, 25°C, wild-type enzyme)
Localisation: mitochondrion
Variants: A98P (kcat is decreased 3400fold compared to wild type and KM is increased 13fold, mutant enzyme has a severely compromised ability for catalyzing the formation of (3R)-3-hydroxybutanoyl-CoA); E144D (60fold decreases in kcat with little change in KM); E144Q (3000fold decreases in kcat with little change in KM. The mutant is unable to catalyze the formation of (3R)-3-hydroxybutanoyl-CoA even when the incubation is extended to 4 days); E164D (1200fold decreases in kcat with little change in KM. First-order rate constant for the formation of (3R)-3-hydroxybutanoyl-CoA is similar to wild-type value); E164Q (340000fold decreases in kcat with little change in KM. While wild-type enoyl-CoA hydratase catalyzes the rapid interconversion of substrate and the (3S)-3-hydroxybutanoyl-CoA product relative to the rate of (3R)-3-hydroxybutanoyl-CoA formation, E164Q catalyzes the formation of both product enantiomers at similar rates); G141P (1600000fold decrease in kcat with no change in KM, mutant enzyme has a severely compromised ability for catalyzing the formation of (3R)-3-hydroxybutanoyl-CoA)
pH optimum: 7.4 (assay at)
Temperature optimum: 25 °C (assay at)
Purification: recombinant, wild-type and mutant enzymes

Wu, W.J.; Feng, Y.; He, X.; Hofstein, H.A.; Raleigh, D.P.; Tonge, P.J. Stereospecificity of the reaction catalyzed by enoyl-CoA hydratase (2000), J. Am. Chem. Soc., 122, 3987-3994.
Organisms: Rattus norvegicus
Protein: recombinant enzyme
Natural substrates and products: (Z)-2-butenoyl-CoA + H2O -> (3R)-3-hydroxybutanoyl-CoA (kcat is 12fold slower than with the trans-iosmer crotonyl-CoA); crotonyl-CoA + H2O <=> (3S)-3-hydroxybutanoyl-CoA (i.e. (E)-2-butenoyl-CoA. The reaction proceeds via the syn addition of water and thus the pro-2R proton of (3S)-hydroxybutyryl-CoA is derived from solvent. The equilibrium constant for the hydration of trans-2-crotonyl-CoA to (3S)-hydroxybutyryl-CoA is 7.5. The rate of 3(R)-hydroxybutyryl-CoA formation is 400000fold slower than the normal hydration reaction (of crotonyl-CoA to (3S)-3-hydroxybutanoyl-CoA) but at least 1600000fold faster than the non-enzyme-catalyzed reaction. Formation of the incorrect stereoisomer likely occurs via syn addition of water to the incorrect face of the trans-2-crotonyl-CoA double bond. The absolute stereospecificity for the enzyme-catalyzed reaction is 1 in 400000. To account for the exchange of the hydroxybutyryl pro-2S proton, the enzyme must also catalyze the dehydration of 3(R)-hydroxybutyryl-CoA to cis-2-crotonyl-CoA. Thus, the enzyme is capable of catalyzing the epimerization of hydroxybutyryl-CoA)
Substrates and products: crotonyl-CoA + H2O <=> (3S)-3-hydroxybutanoyl-CoA (i.e. (E)-2-butenoyl-CoA. The reaction proceeds via the syn addition of water and thus the pro-2R proton of (3S)-hydroxybutyryl-CoA is derived from solvent. The equilibrium constant for the hydration of trans-2-crotonyl-CoA to (3S)-hydroxybutyryl-CoA is 7.5. The rate of 3(R)-hydroxybutyryl-CoA formation is 400000fold slower than the normal hydration reaction (of crotonyl-CoA to (3S)-3-hydroxybutanoyl-CoA) but at least 1600000fold faster than the non-enzyme-catalyzed reaction. Formation of the incorrect stereoisomer likely occurs via syn addition of water to the incorrect face of the trans-2-crotonyl-CoA double bond. The absolute stereospecificity for the enzyme-catalyzed reaction is 1 in 400000)
KM: 0.05 mM for crotonyl-CoA; 0.05 mM for (Z)-2-butenoyl-CoA (pH 7.4, 25°C)
kcat: 152 s-1 for (Z)-2-butenoyl-CoA (pH 7.4, 25°C); 1790 s-1 for crotonyl-CoA
Localisation: mitochondrion
Purification: recombinant

Yu, W.; Chu, X.; Deng, G.; Liu, X.; Chen, G.; Li, D. Mutation of Lys242 allows DELTA3-DELTA2-enoyl-CoA isomerase to acquire enoyl-CoA hydratase activity (2006), Biochim. Biophys. Acta, 1760, 1874-1883.
Organisms: Bos taurus
kcat: 180 s-1 for trans-2-hexenoyl-CoA (pH 8)

Qin, Y.; Haapalainen, A.M.; Conry, D.; Cuebas, D.A.; Hiltunen, J.K.; Novikov, D.K. Recombinant 2-enoyl-CoA hydratase derived from rat peroxisomal multifunctional enzyme 2: role of the hydratase reaction in bile acid synthesis (1997), Biochem. J., 328, 377-382.
Organisms: Rattus norvegicus
Substrates and products: (2E)-enoyl-CoA + H2O -> (3S)-hydroxyacyl-CoA
Localisation: peroxisome
Source tissue: liver
Names used: 2-enoyl-CoA hydratase 1; perMFE-1 (multifunctional enzyme, cf. 5.3.3.8 and EC 1.1.1.35, second multifunctional enzyme in rat liver peroxisome perMFE-2, cf. EC 4.2.1.107 and EC 4.2.1.119)

Hiltunen, J.K.; Palosaari, P.M.; Kunau, W.H. Epimerization of 3-hydroxyacyl-CoA esters in rat liver. Involvement of two 2-enoyl-CoA hydratases (1989), J. Biol. Chem., 264, 13536-13540.
Organisms: Rattus norvegicus
Substrates and products: crotonyl-CoA + H2O <=> (3S)-3-hydroxybutanoyl-CoA (ratio of hydration rates trans-2-decenoyl-CoA/crotonyl-CoA is 0.29); trans-2-decenoyl-CoA + H2O <=> (3S)-hydroxydecanoyl-CoA (ratio of hydration rates trans-2-decenoyl-CoA/crotonyl-CoA is 0.29)
Source tissue: liver
Names used: 2-enoyl-hydratase 1; classic 2-enoyl-CoA hydratase

Wu, L.; Lin, S.; Li, D. Comparative inhibition studies of enoyl-CoA hydratase 1 and enoyl-CoA hydratase 2 in long-chain fatty acid oxidation (2008), Org. Lett., 10, 3355-3358.
Organisms: Rattus norvegicus
Natural substrates and products: In eukaryotes, ECH2 is a 31 kDa integral part of multifunctional protein-2, MFP-2, also called multifunctional enzyme 2, D-bifunctional enzyme, or 17-beta-estradiol dehydrogenase type IV. The MFP-2 plays a central role in peroxisomal beta-oxidation as it handles most peroxisomal beta-oxidation substrates; the beta-oxidation in mitochondria involves a (3S)-hydroxyacyl-CoA intermediate, while the beta-oxidation in peroxisomes has a (3R)-hydroxyacyl-CoA intermediate. The enzymes responsible for the formation of these two different intermediates are enoyl-CoA hydratase 1 (ECH1) in mitochondria and enoyl-CoA hydratase 2 (ECH2) in peroxisomes
Substrates and products: 3-octynoyl-CoA + H2O -> 3-ketooctanoyl-CoA (reaction of ECH1, ECH2 is inactivated by the compound, it is possible that 3-octynoyl-CoA is isomerized to reactive 2,3-octadienoyl-CoA, overview)
Inhibitors (-): (R)-methylenecyclopropylformyl-CoA (methylenecyclopropylformyl-CoA is a better inhibitor for enoyl-CoA hydratase 2 than for enoyl-CoA hydratase 1); (S)-methylenecyclopropylformyl-CoA (methylenecyclopropylformyl-CoA is a better inhibitor for enoyl-CoA hydratase 2 than for enoyl-CoA hydratase 1); 3-octynoyl-CoA (irreversibly inactivates only enoyl-CoA hydratase 2, the catalytic residue Glu47 is covalently labeled by the inhibitor); methylenecyclopropylformyl-CoA (a metabolite derived from a natural amino acid, (methylenecyclopropyl)glycine, that inactivates enoyl-CoA hydratase 1 and enoyl-CoA hydratase 2. Competence of (R)- and (S)-MCPF-CoA to inactivate the ECH2 and kinetic analysis, enzyme-inhibitor complex structures, mass spectrometric analysis, inhibition mechanism, overview); 3-octynoyl-CoA is not an inhibitor of enoyl-CoA hydratase 1
Ki: 0.041 mM for (R)-methylenecyclopropylformyl-CoA (25°C, ECH2); 0.047 mM for (R)-methylenecyclopropylformyl-CoA (25°C, ECH1); 0.049 mM for (R)-methylenecyclopropylformyl-CoA (25°C, ECH1); 0.0492 mM for (R)-methylenecyclopropylformyl-CoA (25°C); 0.053 mM for (S)-methylenecyclopropylformyl-CoA (25°C, ECH2); 0.0571 mM for (S)-methylenecyclopropylformyl-CoA (25°C); 0.065 mM for 3-octynoyl-CoA (ECH2)
Localisation: mitochondrion
Subunits: hexamer (mitochondrial ECH1 that exists as a hexamer); homodimer (ECH2 exists as a homodimer in its crystal structure)
Temperature optimum: 25 °C (assay at)
Cloning: expression of a His6-tagged truncated ECH2 mutant enzyme
Purification: recombinant His6-tagged truncated ECH2 mutant enzyme
Names used: ECH1; ECH2; enoyl-CoA hydratase 1; enoyl-CoA hydratase 2

Vo, M.T.; Lee, K.W.; Jung, Y.M.; Lee, Y.H. Comparative effect of overexpressed phaJ and fabG genes supplementing (R)-3-hydroxyalkanoate monomer units on biosynthesis of mcl-polyhydroxyalkanoate in Pseudomonas putida KCTC1639 (2008), J. Biosci. Bioeng., 106, 95-98.
Organisms: Pseudomonas putida, Pseudomonas putida KCTC 1639 / ATCC 25544
Protein: gene phaJ [Pseudomonas putida, Pseudomonas putida KCTC 1639 / ATCC 25544]
Natural substrates and products: biosynthetic pathway of medium-chain-length polyhydroxyalkanoates [Pseudomonas putida, Pseudomonas putida KCTC 1639 / ATCC 25544]
Specific activity: intrinsic activity compared to overexpressing strain activity, overview [Pseudomonas putida]
Cloning: gene phaJ, overexpression in strain KCTC1639 leads to oversupplementation with (R)-3-hydroxyalkanoate monomers and increased biosynthesis of medium-chain-length polyhydroxyalkanoate [Pseudomonas putida]
Names used: (R)-specific 2-enoyl-CoA hydratase [Pseudomonas putida]

Qin, Y.M.; Poutanen, M.H.; Helander, H.M.; Kvist, A.P.; Siivari, K.M.; Schmitz, W.; Conzelmann, E.; Hellman, U.; Hiltunen, J.K. Peroxisomal multifunctional enzyme of beta-oxidation metabolizing D-3-hydroxyacyl-CoA esters in rat liver: molecular cloning, expression and characterization (1997), Biochem. J., 321, 21-28 .
Organisms: Rattus norvegicus
Substrates and products: crotonyl-CoA + H2O -> (3S)-3-hydroxybutanoyl-CoA (as active as trans-decenoyl-CoA); trans-decenoyl-CoA + H2O -> ? (as active as crotonyl-CoA)
Localisation: peroxisome
Source tissue: liver
Cloning: expression in Pichia pastoris
Names used: 2-enoyl-CoA hydratase 1 (is part of peroxisomal multifunctional enzyme perMFE-I together with L-specific 3-hydroxyacyl-CoA dehydrogenase (1.1.1.35)); perMFE-I (peroxisomal multifunctional enzyme perMFE-I has 2-enoyl-CoA hydratase 1 activity (L-specific, EC 4.2.1.17) and L-specific 3-hydroxyacyl-CoA dehydrogenase (1.1.1.35) activity. Peroxisomal multifunctional enzyme perMFE-II has 2-enoyl-CoA hydratase 2 (D-specific) activity and D-specific 3-hydroxyacyl-CoA dehydrogenase (1.1.1.36) activity)

Stern, J.R. Thioltranscrotylase and beta-hydroxybutyryl CoA racemase activities of crystalline crotonase (1957), Biochim. Biophys. Acta, 26, 641-643.
Organisms: Bos taurus
Substrates and products: crotonyl-CoA + H2O <=> (3S)-3-hydroxybutanoyl-CoA
Source tissue: liver

Hamed, R.B.; Batchelar, E.T.; Clifton, I.J.; Schofield, C.J. Mechanisms and structures of crotonase superfamily enzymes - how nature controls enolate and oxyanion reactivity (2008), Cell. Mol. Life Sci., 65, 2507-2527.
Organisms: Rattus norvegicus
Protein: Echs1 (P14604)
Natural substrates and products: ECH catalyzes the reversible syn-addition of a water molecule across the double bond of a trans-2-enoyl-CoA, e.g. crotonyl-CoA, thioester to give a beta-hydroxyacyl-CoA thioester. The enzyme binds the substrates at the interface between monomers within the same trimer
Substrates and products: crotonyl-CoA + H2O -> (3S)-3-hydroxybutanoyl-CoA (stereoselective reaction mechanism, Glu144 and Glu164 are essential for ECH catalysis, overview); ECH (XI) also has enoyl-CoA isomerase activity at approximately 1/5000 the level of its hydratase activity, overview
Activators (+): CoA (the enzyme is dependent on CoA)
Localisation: mitochondrion
Variants: E144A (site-directed mutagenesis, the mutant shows a 1000fold reduced activity compared to the wild-type enzyme); E164A (site-directed mutagenesis, the mutant shows a 1000fold reduced activity compared to the wild-type enzyme)
Subunits: the enzyme binds the substrates at the interface between monomers within the same trimer, monomer structure, modelling in comparison to other crotonase superfamily enzymes, overview
Names used: ECH; crotonase superfamily enzyme

Engel, C.K.; Mathieu, M.; Zeelen, J.P.; Hiltunen, J.K.; Wierenga, R.K. Crystal structure of enoyl-coenzyme A (CoA) hydratase at 2.5 angstroms resolution: a spiral fold defines the CoA-binding pocket (1996), EMBO J., 15, 5135-5145.
Organisms: Rattus norvegicus
Protein: Echs1 (P14604) (the classification is ambiguous because the stereochemistry is not exactly determined)
Inhibitors (-): acetoacetyl-CoA
Localisation: mitochondrion
Source tissue: liver
Subunits: hexamer (6 * 161000, the hexamer is a dimer of trimers)
Molecular weight: 161000 Da (6 * 161000, the hexamer is a dimer of trimers)
Crystal structure: hanging drop method, crystal structure of the enzyme complexed with the potent inhibitor acetoacetyl-CoA, refined at 2.5 A resolution. The active site architecture confirms the importance of Glu164 as the catalytic acid for providing the alpha-proton during the hydratase reaction. It also shows the importance of Glu144 as the catalytic base for the activation of a water molecule in the hydratase reaction
Names used: mitochondrial enoyl coenzyme A hydratase (the classification is ambiguous because the stereochemistry is not exactly determined)